coenzyme F430 precursor 2 (cpd15874) in ModelSEED biochemistry

formula C42H45N6NiO14, charge -5, mass 916.0

BiGG f430p2

Formed in:
- NADH + 2 H+ + coenzyme F390 precursor 1 <=> NAD + coenzyme F430 precursor 2 (rxn10509)
Consumed in:
- NADH + H+ + coenzyme F430 precursor 2 <=> NAD + coenzyme f430 precursor 3 (rxn10510)